zaleplon
Macaca mulatta, Comparative Toxicogenomics Database, MeSH C085665

Interactions in context:
- zaleplon binds to and results in increased activity of GABRA1 protein (PMID 16378217)
